echinatin biosynthesis

Organisms with evidence: Glycyrrhiza echinata
Source: PlantCyc 17.0

Identifier: PWY-6325
Pathway class: Flavonoid Biosynthesis
Expected taxonomic range: Fabaceae
References: PMID 10540749, 9055445, 6221118, 9621457

Summary:
Licorice, the root and rhizome of the genus Glycyrrhiza, has been used for centuries both in eastern and western medicine to treat a variety of illnesses. It is known for its wide-ranging therapeutic properties, including relief of rheumatic and other pain, and its healing effect on gastric ulcers. The roots contain a number of secondary metabolites including coumarins, flavonoids, isoflavonoids etc. Echinatin, a compound isolated from licorice (roots and rhizomes of Glycyrrhiza echinata), is a typical example of a small group of chalcone derivatives called retrochalcones. In chalcones and retrochalcones the O-substitution patterns of the A- and B-rings are reversed. Echinatin has been shown to disturb the mitochondrial energy transfer reactions and membrane permeability in the isolated rat liver mitochondria [PMID 6221118]. Echinatin, isolated from the roots of Glycyrrhiza inflata, also showed antimicrobial activity [PMID 9621457].

Steps:
1. isoliquiritigenin => (2S)-liquiritigenin (EC 5.5.1.6; RXN-3221)
   enzyme: chalcone isomerase [Lotus japonicus], encoded by LjCHI3, LjCHI1, LjCHI2, Lj5g0004759
   enzyme: chalcone isomerase [Glycine max], gene not recorded; inhibited by p-hydroxymercuribenzoate; evidence: PMID 3384815
   enzyme: chalcone isomerase [Phaseolus vulgaris], gene not recorded
   enzyme: chalcone isomerase (CHI-1) [Glycyrrhiza echinata], gene not recorded
   enzyme: chalcone isomerase (CHI-3) [Glycyrrhiza echinata], gene not recorded
   enzyme: chalcone isomerase (CHI-2) [Glycyrrhiza echinata], gene not recorded
2. (2S)-liquiritigenin + a reduced [NADPH-hemoprotein reductase] + dioxygen => 2-hydroxyliquiritigenin + an oxidized [NADPH-hemoprotein reductase] + H2O (EC 1.14.14.162; RXN-19660)
   no enzyme is linked to this step in the database
3. 2-hydroxyliquiritigenin <=> licodione + H+ (RXN-19661; spontaneous)
4. S-adenosyl-L-methionine + licodione => H+ + 2'-O-methyllicodione + S-adenosyl-L-homocysteine (EC 2.1.1.65; LICODIONE-2-O-METHYLTRANSFERASE-RXN)
   enzyme: licodione 2'-O-methyltransferase [Glycyrrhiza echinata], gene not recorded. Note: Cell-free extract of the cultured cells of Glycyrrhiza echinata has been shown to catalyze the transfer of the methyl group from from S-adenosyl-L-methionine (SAM) to licodione
5. 2'-O-methyllicodione => echinatin (RXN-10848)
   no enzyme is linked to this step in the database

Genes (4): LjCHI3, LjCHI1, LjCHI2, Lj5g0004759
